Cga (MGI:MGI:88390)
GO-CAM causal activity model. Organism: Mus musculus.

Annotated activities:
- Cga acts causally upstream of or within developmental growth [PMID 12114718]
- Cga acts causally upstream of or within gonad development (results in development of gonad) [PMID 12114718]
- Cga acts causally upstream of or within thyroid gland development (results in development of pituitary gland) [PMID 12114718]
- Cga acts causally upstream of or within follicle-stimulating hormone secretion (occurs in pituitary gland) [PMID 12114718]
- Cga acts causally upstream of or within cellular response to hormone stimulus [PMID 12114718]
- Cga acts causally upstream of or within negative regulation of organ growth [PMID 12114718]
- Cga acts causally upstream of or within luteinizing hormone secretion (occurs in pituitary gland) [PMID 12114718]
- Cga acts causally upstream of or within thyroid hormone generation (occurs in pituitary gland) [PMID 12114718]